Drug group: Candesartan
KEGG drug group DG00350

[Class]
* Cardiovascular agent
* DG01925  Renin-angiotensin system inhibitor
* DG01495  Angiotensin II receptor antagonist
* DG03231  Antihypertensive
* DG01495  Angiotensin II receptor antagonist
* Metabolizing enzyme substrate
* DG01642  CYP2C9 substrate

[Members]
* D00522  Candesartan (USAN/INN)
* D00626  Candesartan cilexetil (JP19/USP)  <JP/US>

[Comment]
* ATC code: C09CA06
